MNXR166743: reaction in the MetaNetX namespace

Reaction: reduced [NADPH--hemoprotein reductase] + 9beta-pimara-7,15-diene + O2 = oxidized [NADPH--hemoprotein reductase] + 9beta-pimara-7,15-dien-19-ol + H2O
Not balanced or not checked.
Compounds:
- reduced [NADPH--hemoprotein reductase] (MNXM1090405; rheaG:11964)
- 9beta-pimara-7,15-diene (MNXM1807; chebi:50067), C20H32, charge 0, SMILES C=C[C@]1(C)CC[C@@H]2C(=CC[C@H]3C(C)(C)CCC[C@]23C)C1
- O2 (MNXM735438; chebi:15379), O2, charge 0, SMILES O=O
- oxidized [NADPH--hemoprotein reductase] (MNXM1090406; rheaG:11965)
- 9beta-pimara-7,15-dien-19-ol (MNXM2961; chebi:63656), C20H32O, charge 0, SMILES C=C[C@]1(C)CC[C@@H]2C(=CC[C@H]3[C@@](C)(CO)CCC[C@]23C)C1
- H2O (WATER; mnx:WATER), H2O, charge 0, SMILES [H]O[H]

The same reaction in each source database:
- Rhea 31955: 9beta-pimara-7,15-diene + reduced [NADPH--hemoprotein reductase] + O2 = 9beta-pimara-7,15-dien-19-ol + oxidized [NADPH--hemoprotein reductase] + H2O + H(+)
